Participants:
- a 1,2-diacyl-sn-glycero-3-phospho-L-serine [3-sn-phosphatidyl-L-serine(1−)]: CHEBI:57262; formula C8H11NO10PR2, charge -1; SMILES *C(=O)OC[C@H](COP(=O)([O-])OC[C@H]([NH3+])C(=O)[O-])OC(*)=O
- H2O [water]: CHEBI:15377; formula H2O, charge 0; SMILES O
- O-phospho-L-serine [O-phosphonato-L-serine(2−)]: CHEBI:57524; formula C3H6NO6P, charge -2; SMILES [NH3+][C@@H](COP(=O)([O-])[O-])C(=O)[O-]
- a 1,2-diacyl-sn-glycerol [1,2-diacyl-sn-glycerol]: CHEBI:17815; formula C5H6O5R2, charge 0; SMILES [1*]C(=O)OC[C@H](CO)OC([2*])=O
- H(+) [hydron]: CHEBI:15378; formula H, charge 1; SMILES [H+]
Reaction SMILES (left to right): *C(=O)OC[C@H](COP(=O)([O-])OC[C@H]([NH3+])C(=O)[O-])OC(*)=O.[H]O[H]>>[NH3+][C@@H](COP(=O)([O-])[O-])C(=O)[O-].[1*]C(=O)OC[C@H](CO)OC([2*])=O.[H+]
Status: approved, chemically balanced.

Enzymes curated in Swiss-Prot (1 proteins, 1 organisms):
- Listeria monocytogenes serovar 1/2a (strain ATCC BAA-679 / EGD-e): plcB, Phospholipase C (P33378; physiological direction left-to-right; experimental; PMID:1904842, PMID:8331063)

Literature: PMID:8331063

These participants make up RHEA:78963: a 1,2-diacyl-sn-glycero-3-phospho-L-serine + H2O = O-phospho-L-serine + a 1,2-diacyl-sn-glycerol + H(+)
